cadmium telluride
Rattus norvegicus, Comparative Toxicogenomics Database, MeSH C028337

Interactions in context:
- [Quercetin binds to cadmium telluride analog] inhibits the reaction [Freund's Adjuvant results in decreased activity of CAT protein] (PMID 23994749)

Effects on cell and tissue processes:
- [Quercetin binds to cadmium telluride analog] inhibits the reaction [Freund's Adjuvant results in decreased glutathione biosynthetic process], in Membranes (PMID 23994749)
- [Quercetin binds to cadmium telluride analog] inhibits the reaction [Freund's Adjuvant results in decreased glutathione peroxidase activity], in Membranes (PMID 23994749)
- [Quercetin binds to cadmium telluride analog] inhibits the reaction [Freund's Adjuvant results in increased lipid catabolic process], in Membranes (PMID 23994749)
- [Quercetin binds to cadmium telluride analog] inhibits the reaction [Freund's Adjuvant results in decreased superoxide dismutase activity], in Membranes (PMID 23994749)
